MNXR192783: reaction in the MetaNetX namespace

Reaction: UDP (MNXM1102130) + G13153 (MNXM1135785) = Thomsen-Friedenreich antigen (MNXM730675) + UDP-N-acetyl-D-glucosamine (MNXM736712)
Not balanced or not checked.
Compounds:
- UDP (MNXM1102130; keggG:G10619)
- G13153 (MNXM1135785; keggG:G13153)
- Thomsen-Friedenreich antigen (MNXM730675; keggG:G00024)
- UDP-N-acetyl-D-glucosamine (MNXM736712; keggG:G10610)

The same reaction in each source database:
- KEGG R12705: UDP-N-acetyl-D-glucosamine + Thomsen-Friedenreich antigen <=> UDP + G13153
